Relations of Homo sapiens CLCN4 in Comparative Toxicogenomics Database, through Pathway Commons
Pathway Commons computed the links between genes from records about chemicals. Many just mean that two genes share a chemical or a treatment in the cited papers.

CLCN4 has its expression controlled by ESR2 [PMID 19059307].
CLCN4 is affected by 17beta-estradiol [PMID 17404688, 31614463]; CGP 52608 [PMID 28238834]; Copper [PMID 20971185]; N(alpha)-methyl-L-tryptophan [PMID 31054353]; S-(1,2-dichlorovinyl)-L-cysteine [PMID 35811015]; all-trans-retinoic acid [PMID 21934132]; aristolochic acid A [PMID 33212167]; benzo[a]pyrene [PMID 27901495]; bisphenol A [PMID 29097150, 29275510]; cisplatin [PMID 22023808, 27392435]; cobalt dichloride [PMID 19320972]; doxorubicin [PMID 29803840]; ethylbenzene [PMID 26018793]; fonofos [PMID 22847954]; lead(0) [PMID 28903495]; lipopolysaccharide [PMID 35811015]; methylmercury chloride [PMID 28001369]; nickel atom [PMID 24768652, 25583101]; nickel sulfate [PMID 22714537]; parathion [PMID 22847954]; potassium chromate [PMID 22714537]; progesterone [PMID 17404688]; propanal [PMID 26079696]; raloxifene hydrochloride [PMID 19059307]; sulforaphane [PMID 31838189].
CLCN4 is affected by sunitinib [PMID 31533062]; tamoxifen [PMID 19059307]; terbufos [PMID 22847954]; toluene [PMID 26018793]; trichostatin A [PMID 24935251]; valproic acid [PMID 23179753, 24935251, 25192806, 25979313, 27188386, 28001369]; xylene [PMID 26018793].
CLCN4 is in a complex with RORA.